Relations of Homo sapiens TMEM18 in Comparative Toxicogenomics Database, through Pathway Commons
Gene-to-gene relations here were derived automatically, often by joining two papers through a shared chemical. They need not mean that one gene acts on the other.

TMEM18 has its expression controlled by NOG [PMID 27188386]; TP53 [PMID 19363521].
TMEM18 has its state changed by AQP7 [PMID 11972053, 32406909]; AQP9 [PMID 11972053, 19341753, 32406909]; AS3MT [PMID 28537708, 32406909]; CTSL [PMID 23968587, 32406909]; GSTO1 [PMID 16930657, 32406909]; PNP [PMID 12928150, 19248796, 32406909]; SLCO1B1 [PMID 16479312, 32406909].
TMEM18 is affected by (R)-pantothenic acid [PMID 19397697]; 5-aza-2'-deoxycytidine [PMID 19363521]; Arsenic Trioxide [PMID 26705709]; CGP 52608 [PMID 28238834]; N(alpha)-methyl-L-tryptophan [PMID 31054353]; acrylamide [PMID 32763439]; all-trans-retinoic acid [PMID 33167477]; arsenite(3-) [PMID 32406909]; butanal [PMID 26079696]; carbamazepine [PMID 25979313]; cyclosporin A [PMID 25562108, 27989131]; dorsomorphin [PMID 27188386]; ketoconazole [PMID 36621641]; menadione [PMID 20044591]; methylmercury chloride [PMID 28001369]; ozone [PMID 35430440]; panobinostat [PMID 26272509, 27188386]; phenylmercury acetate [PMID 26272509, 27188386]; trichostatin A [PMID 28542535]; tunicamycin [PMID 29453283]; valproic acid [PMID 23179753, 24383497, 24935251, 25979313, 26272509, 27188386 and 2 more].
TMEM18 is in a complex with G3BP1; RORA.